Rif5 intermediate 3 (cpd46970) in ModelSEED biochemistry

formula C35H45NO14, charge 0, mass 703.739; SMILES C/C1=C/C=C/[C@H](C)[C@H](O)[C@@H](C)[C@@H](O)[C@@H](C)[C@H](O)[C@H](C)[C@@H](O)C(C(O)O)C(O)O[C@@]2(C)Oc3c(C)c(O)c4c(c3C2=O)C(=O)C=C(NC1=O)C4=O; InChIKey QEWZZVDALIYXAU-QNOADIDYSA-N

MetaCyc CPD-21869

Formed in:
- O2 + 2 H+ + 2 Reduced-ferredoxins + Rif5 intermediate 2 <=> H2O + 2 Oxidized-ferredoxins + Rif5 intermediate 3 (rxn60544)
Consumed in:
- O2 + 2 H+ + 2 Reduced-ferredoxins + Rif5 intermediate 3 <=> 3 H2O + CO2 + Demethyl-desacetyl-rifamycin S + 2 Oxidized-ferredoxins (rxn58196)